Reaction: N-acetyl-D-glucosamine + sulfate + Keratan sulfate I, degradation product 14 = Keratan sulfate I, degradation product 12 + 2 H2O
Not balanced or not checked.
Compounds:
- N-acetyl-D-glucosamine (MNXM1105935; chebi:506227), C8H15NO6, charge 0, SMILES CC(=O)N[C@H]1C(O)O[C@H](CO)[C@@H](O)[C@@H]1O
- sulfate (MNXM58; chebi:16189), O4S, charge -2, SMILES O=S(=O)([O-])[O-]
- Keratan sulfate I, degradation product 14 (MNXM8787; biggM:ksi_deg14)
- Keratan sulfate I, degradation product 12 (MNXM8786; biggM:ksi_deg12)
- H2O (WATER; mnx:WATER), H2O, charge 0, SMILES [H]O[H]

The same reaction in each source database:
- BiGG: N-Acetyl-D-glucosamine + H+ + Keratan sulfate I, degradation product 14 + Sulfate = 2 H2O H2O + Keratan sulfate I, degradation product 12

Names: Beta-N-acetylhexosaminidase A, lysosomal

Source identifiers: BiGG NACHEXA11ly
MetaNetX MNXR101837
